MNXR197722: CMP-3-deoxy-D-manno-oct-2-ulosonate:lipid IVA 3-deoxy-D-manno-oct-2-ulosonate transferase

Reaction: alpha-Kdo-(2->6)-lipid IVA (E. coli) (MNXM1101307) + CMP (MNXM1103302) + H(+) (MNXM1) = CMP-3-deoxy-beta-D-manno-octulosonate (MNXM1364525) + lipid IVA (E. coli) (MNXM731760)
Mass and charge balanced.
EC numbers: 2.4.99.12 (lipid IVA 3-deoxy-D-manno-octulosonic acid transferase)

The same reaction in each source database:
- KEGG R04658 (CMP-3-deoxy-D-manno-oct-2-ulosonate:lipid IVA 3-deoxy-D-manno-oct-2-ulosonate transferase): 2,3,2'3'-Tetrakis(3-hydroxytetradecanoyl)-D-glucosaminyl-1,6-beta-D-glucosamine 1,4'-bisphosphate + CMP-3-deoxy-D-manno-octulosonate <=> 3-Deoxy-D-manno-octulosonyl-lipid IV(A) + CMP
- Rhea 28066: lipid IVA (E. coli) + CMP-3-deoxy-beta-D-manno-octulosonate = alpha-Kdo-(2->6)-lipid IVA (E. coli) + CMP + H(+)
- ModelSEED rxn03182 (CMP-3-deoxy-D-manno-oct-2-ulosonate:lipid IVA 3-deoxy-D-manno-oct-2-ulosonate transferase; 3-deoxy-D-manno-oct-2-ulosonic acid transferase; 3-deoxy-D-manno-octulosonic acid transferase; 3-deoxy-d-manno-2-octulosonate transferase; 3-deoxy-manno-octulosonic acid transferase; KDO transferase; R04658; kdtA (gene name); lipid IVA 3-deoxy-D-manno-octulosonic acid transferase; lipid IVA KDO transferase; waaA (gene name)): CMP-KDO + Lipid IV(A) = CMP + H+ + KDO-lipid IV(A)
- VMH MOAT: CMP-3-deoxy-D-manno-octulosonate + 2,3,23-Tetrakis(beta-hydroxymyristoyl)-D-glucosaminyl-1,6-beta-D-glucosamine 1,4-bisphosphate => h + CMP + KDO-lipid IV(A)
